Disease: Lactococcus garvieae infection
KEGG disease H01405
Category: Bacterial infectious disease

Lactococcus garvieae, catalase-negative, facultative anaerobic cocci, is a major pathogen of fish and causes fatal hemorrhagic septicemia in fish such as yellowtail and trout, and it has also been isolated from buffaloes with mastitis, and clinical specimens of human blood, urine, and skin. However, it is an unusual human pathogen. Only a few infections have been described so far, including several cases of infective endocarditis on native or prosthetic valve, one case of osteomyelitis, and septicaemia with liver abscess.

Pathogens:
  Lactococcus garvieae

Classification:
  Genome-based classification of infectious diseases > Bacterial infections > Infections caused by Gram-positive bacteria

References:
  Nadrah K et al. Lactococcus garvieae septicaemia in a patient with artificial heart valves. Wien Klin Wochenschr 123:677-9 (2011) doi:10.1007/s00508-011-0059-z
  Morita H et al. Complete genome sequence and comparative analysis of the fish pathogen Lactococcus garvieae. PLoS One 6:e23184 (2011) doi:10.1371/journal.pone.0023184
